MNXR203780: reaction in the MetaNetX namespace

Reaction: AH2 + 3,3',5-triiodo-L-thyronine sulfate = iodide + 3,3'-diiodo-L-thyronine sulfate + A
Not balanced or not checked.
Compounds:
- AH2 (MNXM1105763; chebi:17499), H4*, charge 0, SMILES [H][*]([H])([H])[H]
- 3,3',5-triiodo-L-thyronine sulfate (MNXM730897; chebi:176511), C15H11I3NO7S, charge -1, SMILES [NH3+][C@@H](CC1=CC(I)=C(OC2=CC=C(OS(=O)(=O)[O-])C(I)=C2)C(I)=C1)C(=O)[O-]
- iodide (MNXM1371248; chebi:16382), I, charge -1, SMILES [I-]
- 3,3'-diiodo-L-thyronine sulfate (MNXM3164; chebi:176515), C15H12I2NO7S, charge -1, SMILES [NH3+][C@@H](CC1=CC(I)=C(OC2=CC=C(OS(=O)(=O)[O-])C(I)=C2)C=C1)C(=O)[O-]
- A (MNXM35; chebi:13193), H4*, charge 0, SMILES [H][*]([H])([H])[H]

The same reaction in each source database:
- Rhea 83751: 3,3'-diiodo-L-thyronine sulfate + iodide + A + H(+) = 3,3',5-triiodo-L-thyronine sulfate + AH2
